Schematic diagram illustrating how miR-21/PARP-1 activates the PI3K/AKT signaling pathway to induce EMT and migration of 16HBE cells
MicroRNA-21 promotes epithelial-mesenchymal transition and migration of human bronchial epithelial cells by targeting poly (ADP-ribose) polymerase-1 and activating PI3K/AKT signaling. Shiqing Zhang, et al. Korean J Physiol Pharmacol. 2022 Jun 30;26(4):239-253. PMC9247709, F9

miR-21, microRNA-21; PARP-1, poly (ADP-ribose) polymerase-1; EMT, epithelial-mesenchymal transition; 16HBE, Human bronchial epithelial cell.

Text mining of the figure suggests these Homo sapiens genes: CDH1, CDH2, ZEB1
